Jagn1 mouse PMID:26882284
GO-CAM causal activity model. Organism: Mus musculus.
Gene products: Jagn1

Activities:
1. activity of Jagn1 [PMID 26882284]
   is causally upstream of or within response to glucose [PMID 26882284]

2. activity of Jagn1 [PMID 26882284]
   is causally upstream of or within insulin secretion [PMID 26882284]

3. activity of Jagn1 [PMID 26882284]
   is causally upstream of or within insulin metabolic process [PMID 26882284]

4. activity of Jagn1 [PMID 26882284]
   is causally upstream of or within response to endoplasmic reticulum stress [PMID 26882284]
Other statements:
- Jagn1
- insulin metabolic process
- molecular_function